Organism: Homo sapiens
EC: 1.14.11.73, 3.4.-.-
Specific function: Histone demethylase required for G2/M phase cell cycle progression. Specifically demethylates dimethylated 'Lys-36' (H3K36me2) of histone H3, an epigenetic repressive mark, thereby acting as a transcription activator. Regulates expression of CCNA1 (cyclin-A1), leading to regulate cancer cell proliferation.

Reactions
Protein N(6),N(6)-dimethyl-L-lysine + Oxoglutaric acid + Oxygen = protein N(6)-methyl-L-lysine + Succinic acid + Formaldehyde + CO(2) (experimental data)
Protein N(6)-methyl-L-lysine + Oxoglutaric acid + Oxygen = protein L-lysine + Succinic acid + Formaldehyde + CO(2) (experimental data)

Associated metabolites
Oxoglutaric acid; Oxygen; Succinic acid; Formaldehyde

Gene Ontology
Biological process: positive regulation of transcription, DNA-dependent; transcription, DNA-dependent; G2/M transition of mitotic cell cycle
Cellular component: nucleus
Molecular function: chromatin binding; oxidoreductase activity, acting on single donors with incorporation of molecular oxygen, incorporation of two atoms of oxygen; histone demethylase activity (H3-K36 specific); metal ion binding

Protein: Lysine-specific demethylase 8 (gene KDM8, UniProt Q8N371, HMDBP11803, locus 16p12.1); also called JmjC domain-containing protein 5, Jumonji domain-containing protein 5